A KEGG ortholog group

Pathways
Axon guidance (map04360)
IgSF CAM signaling (map04517)

Diseases
Thyroid cancer (H00032)

Functional classification
KEGG Orthology (KO) > Brite Hierarchies > Protein families: genetic information processing > Membrane trafficking
Membrane trafficking > Endocytosis > Bin/Amphiphysin/Rvs (BAR) family proteins > F-BAR proteins
Membrane trafficking > Others > Rho GTPase associated proteins > Rho GTPase-activating proteins

The ortholog described above: SLIT-ROBO Rho GTPase activating protein
KEGG ortholog K07526
Symbol: SRGAP

Genes in model organisms
Homo sapiens (human): SRGAP2, SRGAP1, SRGAP3
Mus musculus (house mouse): Srgap1, Srgap2, Srgap3
Caenorhabditis elegans (nematode): srgp-1
Rattus norvegicus (rat): Srgap1, Srgap2, Srgap3
Danio rerio (zebrafish): srgap1b, srgap2, arhgap4b, srgap3, srgap1a

References
Soderling SH et al. The WRP component of the WAVE-1 complex attenuates Rac-mediated signalling. Nat Cell Biol 4:970-5 (2002) doi:10.1038/ncb886
